MNXR167581: reaction in the MetaNetX namespace

Reaction: NADH + 3-oxodecanedioyl-CoA + H(+) = (3S)-hydroxydecanedioyl-CoA + NAD(+)
Mass and charge balanced.

The same reaction in each source database:
- Rhea 39095: (3S)-hydroxydecanedioyl-CoA + NAD(+) = 3-oxodecanedioyl-CoA + NADH + H(+)
